CTP biosynthesis via de novo pathway in Streptococcus pyogenes serotype M4 (strain MGAS10750)

Class: Pyrimidine metabolism

Sub-pathway: UDP from UMP (UMPK route)
Step 1 of 1: Uridylate kinase, gene pyrH (MGAS10750_Spy0378), UniProt Q1J833, EC 2.7.4.22
  UMP + ATP = UDP + ADP [RHEA:24400]
  Regulation: Allosterically activated by GTP. Inhibited by UTP.
  Location: Cytoplasm
  Evidence for the pathway: by sequence model

Sub-pathway: CTP from UDP
Step 2 of 2: CTP synthase, gene pyrG (MGAS10750_Spy1665), UniProt Q1J4X1, EC 6.3.4.2
  UTP + L-glutamine + ATP + H2O = CTP + L-glutamate + ADP + phosphate + 2 H(+) [RHEA:26426]
  L-glutamine + H2O = L-glutamate + NH4(+) [RHEA:15889]
  UTP + NH4(+) + ATP = CTP + ADP + phosphate + 2 H(+) [RHEA:16597]
  Regulation: Allosterically activated by GTP, when glutamine is the substrate; GTP has no effect on the reaction when ammonia is the substrate. The allosteric effector GTP functions by stabilizing the protein conformation that binds the tetrahedral intermediate(s) formed during glutamine hydrolysis. Inhibited by the product CTP, via allosteric rather than competitive inhibition.
  Evidence for the pathway: by sequence model
